Organism: Escherichia coli K-12 MG1655
Source: CoryneRegNet 7

Activated targets (7):
Operon starting at b0572
  - cusB (b0574), copper/silver export system membrane fusion protein: experimental (RegulonDB)
  - cusA (b0575), copper/silver export system RND permease: experimental (RegulonDB)
  - cusF (b0573), copper/silver export system periplasmic binding protein: experimental (RegulonDB)
  - cusC (b0572), copper/silver export system outer membrane channel: site AATGACAATTTTGTCATT, experimental (RegulonDB)
- yedX (b1970), hydroxyisourate hydrolase/transthyretin-related protein: site CATTACAAAATTGTAATG, experimental (RegulonDB)
Operon starting at b0571
  - cusR (b0571), DNA-binding transcriptional activator CusR: site AATGACAAAATTGTCATT, experimental (RegulonDB)
  - cusS (b0570), sensor histidine kinase CusS: experimental (RegulonDB)

Repressed targets (5):
Operon starting at b0432
  - cyoE (b0428), heme O synthase: experimental (RegulonDB)
  - cyoC (b0430), cytochrome bo3 subunit 3: experimental (RegulonDB)
  - cyoA (b0432), cytochrome bo3 subunit 2: site CATCCCAAACTTTTATTG, experimental (RegulonDB)
  - cyoB (b0431), cytochrome bo3 subunit 1: experimental (RegulonDB)
  - cyoD (b0429), cytochrome bo3 subunit 4: experimental (RegulonDB)

Regulon: hprR regulon
Regulator gene: b1969, DNA-binding transcriptional dual regulator HprR
